Relations of Homo sapiens ZNF132 in Comparative Toxicogenomics Database, through Pathway Commons

ZNF132 is affected by 2,3,7,8-tetrachlorodibenzodioxine [PMID 22574217]; N(alpha)-methyl-L-tryptophan [PMID 31054353]; arsenite(3-) [PMID 23974009]; benzo[a]pyrene [PMID 22316170, 27901495]; ethyl methanesulfonate [PMID 23649840]; fonofos [PMID 22847954]; methyl methanesulfonate [PMID 23649840]; parathion [PMID 22847954]; silicon dioxide [PMID 25351596]; terbufos [PMID 22847954]; urethane [PMID 28818685].